Pathway figure: Metabolic pathway of n-3 and n-6 PUFAs with desaturase and elongase enzymes
Paper: Composition and Functionality of Lipid Emulsions in Parenteral Nutrition: Examining Evidence in Clinical Applications. Birinder Kaur Sadu Singh, et al. Front Pharmacol. 2020;11:506. PMC7201073, F1

Caption: Metabolic pathway of n-3 and n-6 PUFAs with desaturase and elongase enzymes. The affinity for n-6 PUFAs by these enzymes are higher compared to n-9; A, acid; C, carbon; PUFA, polyunsaturated fatty acid. References (; ).
